A glycan

[Properties]
Mass: 470.4 (Asn)
Composition: (Gal)2 (LFuc)1 (Asn)1

This glycan is (Gal)2 (LFuc)1 (Asn)1.
KEGG glycan G10642

[Cross-references]
CCSD
GlyTouCan: G47548GA
JCGGDB: JCGG-STR021986
